1,3-alpha-D-Mannosyl-1,2-alpha-D-mannosyl-1,2-alpha-D-mannosyl-D-mannose
KEGG compound C04861

Properties
Formula: C24H42O21
Exact mass: 666.2219
Mol weight: 666.5777

Reactions
UDP-N-acetyl-alpha-D-glucosamine + 1,3-alpha-D-Mannosyl-1,2-alpha-D-mannosyl-1,2-alpha-D-mannosyl-D-mannose <=> UDP + 1,3-alpha-D-Mannosyl-(1,2-N-acetyl-alpha-D-glucosaminyl)-1,2-alpha-D-mannosyl-1,2-alpha-D-mannosyl-D-mannose (R04619, EC 2.4.1.138)

Comment
Same as: G00172

Cross-references
PubChem: 7416
ChEBI: 17631
NIKKAJI: J2.756.249C
